# KH domain-containing, RNA-binding, signal transduction-associated protein 2
KEGG ortholog K17843
Symbol: KHDRBS2, SLM1

## Functional classification
- KEGG Orthology (KO) > Brite Hierarchies > Protein families: genetic information processing > Spliceosome
- Spliceosome > Other splicing related proteins > Spliceosome associated proteins (SAPs) > RNA binding proteins (RBPs)

## Genes in model organisms
- Homo sapiens (human): KHDRBS2
- Mus musculus (house mouse): Khdrbs2
- Rattus norvegicus (rat): Khdrbs2
- Danio rerio (zebrafish): khdrbs2

## Cross-references
- COG: COG5176
- GO: 0008143 0008266

## References
- Heinrich B et al. Heterogeneous nuclear ribonucleoprotein G regulates splice site selection by binding to CC(A/C)-rich regions in pre-mRNA. J Biol Chem 284:14303-15 (2009) doi:10.1074/jbc.M901026200
- Haegebarth A et al. The nuclear tyrosine kinase BRK/Sik phosphorylates and inhibits the RNA-binding activities of the Sam68-like mammalian proteins SLM-1 and SLM-2. J Biol Chem 279:54398-404 (2004) doi:10.1074/jbc.M409579200
